SBML model, repository sybila/biodivine-boolean-models:  Bortezomib Responses in U266 Human Myeloma Cells

Publication: PMID 26163548

Systems models of biological networks show promise for informing drug target selection/qualification, identifying lead compounds and factors regulating disease progression, rationalizing combinatorial regimens, and explaining sources of intersubject variability and adverse drug reactions. However, most models of biological systems are qualitative and are not easily coupled with dynamical models of drug exposure-response relationships. In this proof-of-concept study, logic-based modeling of signal transduction pathways in U266 multiple myeloma (MM) cells is used to guide the development of a simple dynamical model linking bortezomib exposure to cellular outcomes. Bortezomib is a commonly used first-line agent in MM treatment; however, knowledge of the signal transduction pathways regulating bortezomib-mediated cell cytotoxicity is incomplete. A Boolean network model of 66 nodes was constructed that includes major survival and apoptotic pathways and was updated using responses to several chemical probes. Simulated responses to bortezomib were in good agreement with experimental data, and a reduction algorithm was used to identify key signaling proteins. Bortezomib-mediated apoptosis was not associated with suppression of nuclear factor κB (NFκB) protein inhibition in this cell line, which contradicts a major hypothesis of bortezomib pharmacodynamics. A pharmacodynamic model was developed that included three critical proteins (phospho-NFκB, BclxL, and cleaved poly (ADP ribose) polymerase). Model-fitted protein dynamics and cell proliferation profiles agreed with experimental data, and the model-predicted IC50 (3.5 nM) is comparable to the experimental value (1.5 nM). The cell-based pharmacodynamic model successfully links bortezomib exposure to MM cellular proliferation via protein dynamics, and this model may show utility in exploring bortezomib-based combination regimens.

Compartments: extracellular; cytosol

Species
- X: symbol S_35; in extracellular; fixed. Name: dummy factor
- TNFA: symbol S_39; in extracellular; fixed. Name: Tumor necrosis factor alpha Gene Name: TNF UNIPROT ID: P01375 Gene ID: 7124
- TNFAR: symbol S_59; in extracellular; fixed. Name: Tumor necrosis factor receptor alpha Gene Name: TRAF2 UNIPROT ID: Q12933 Gene ID: 7132
- Bort: symbol S_63; in extracellular; fixed. Name: Bortezomib proteasome inhibitor Used in the treatment of multiple myeloma
- SHP1: symbol S_65; in extracellular; fixed. Name: protein tyrosine phosphatase Gene Name: PTPN6 UNIPROT ID: P29350 Gene ID: 5777
- MAPK: symbol S_1; in cytosol; initial 0; levels 0-1. Name: mitogen-activated protein kinase Gene Name: MAPK1 UNIPROT ID: P28482 Gene ID: 5594
- IL6: symbol S_2; in cytosol; initial 0; levels 0-1. Name: Interleukin 6 Gene Name: IL6 UNIPROT ID: P05231 Gene ID: 3569
- BCL2: symbol S_3; in cytosol; initial 0; levels 0-1. Name: B-cell leukemia/lymphoma 2 Gene Name: BCL2 UNIPROT ID: P10415 Gene ID: 596
- STRESS: symbol S_4; in cytosol; initial 0; levels 0-1. Name: cellular stress induced by proteasome inhibition
- Cas9: symbol S_5; in cytosol; initial 0; levels 0-1. Name: Caspase 9 Gene Name: CASP9 UNIPROT ID: P55211 Gene ID: 842
- FLIP: symbol S_6; in cytosol; initial 0; levels 0-1. Name: FLICE-like inhibitory protein Gene Name: CFLAR UNIPROT ID: O15519 Gene ID: 8837
- GROWTH: symbol S_7; in cytosol; initial 0; levels 0-1
- pRB: symbol S_8; in cytosol; initial 0; levels 0-1. Name: retinoblastoma Gene Name: RB1 UNIPROT ID: P06400 Gene ID: 5925 This node refers to pRB in its hyperphosphorylated state.
- BID: symbol S_9; in cytosol; initial 0; levels 0-1. Name: BH3 interacting domain death agonist Gene Name: BID UNIPROT ID: P55957 Gene ID: 637
- MDM: symbol S_10; in cytosol; initial 0; levels 0-1. Name: murine double minute 2 Gene Name: MDM2 UNIPROT ID: Q00987 Gene ID: 4193
- cJun: symbol S_11; in cytosol; initial 0; levels 0-1. Name: c-jun transcription factor Gene Name: JUN UNIPROT ID: P05412 Gene ID: 3725
- BAD: symbol S_12; in cytosol; initial 0; levels 0-1. Name: BCL2-associated agonist of cell death Gene Name: BAD UNIPROT ID: Q92934 Gene ID: 572
- MITO: symbol S_13; in cytosol; initial 0; levels 0-1. Name: mitochondria
- p21: symbol S_14; in cytosol; initial 0; levels 0-1. Name: cyclin-dependent kinase inhibitor 1A Gene Name: CDKN1A UNIPROT ID: P38936 Gene ID: 1026
- PI3K: symbol S_15; in cytosol; initial 0; levels 0-1. Name: phosphoinositide-3-kinase Gene Name: PI3KR1 UNIPROT ID: P27986 Gene ID: 5295
- ATM: symbol S_16; in cytosol; initial 0; levels 0-1. Name: ataxia telangiectasia mutated Gene Name: ATM UNIPROT ID: Q13315 Gene ID: 472
- JAK2: symbol S_17; in cytosol; initial 0; levels 0-1. Name: Janus associated kinase 1 Gene Name: JAK2 UNIPROT ID: O60674 Gene ID: 3717
- Cas3: symbol S_18; in cytosol; initial 0; levels 0-1. Name: Caspase 3 Gene Name: CASP3 UNIPROT ID: P42574 Gene ID: 836
- Bclxl: symbol S_19; in cytosol; initial 0; levels 0-1. Name: B-cell linked protein extra large Gene Name: BCL2L1 UNIPROT ID: Q07817 Gene ID: 598
- IKK: symbol S_20; in cytosol; initial 0; levels 0-1. Name: Inhibitor of kappa B kinase Gene Name: IKBKB UNIPROT ID: O14920 Gene ID: 3551
- NIK: symbol S_21; in cytosol; initial 0; levels 0-1. Name: NFκB-inducing kinase Gene Name: MAP3K14 UNIPROT ID: Q99558 Gene ID: 9020
- FasL: symbol S_22; in cytosol; initial 0; levels 0-1. Name: Fas ligand Gene Name: FASLG UNIPROT ID: P48023 Gene ID: 356
- Prot: symbol S_23; in cytosol; initial 0; levels 0-1. Name: Proteasome
- MYC: symbol S_24; in cytosol; initial 0; levels 0-1. Name: myelocytomatosis viral oncogene homolog Gene Name: MYC UNIPROT ID: P01106 Gene ID: 4609
- RAF: symbol S_25; in cytosol; initial 0; levels 0-1. Name: proto-oncogene c-RAF Gene Name: RAF1 UNIPROT ID: P04049 Gene ID: 5894
- Cl_PARP: symbol S_26; in cytosol; initial 0; levels 0-1. Name: cleaved poly (ADP-ribose) polymerase Gene Name: PARP1 UNIPROT ID: P09874 Gene ID: 142
- CYCE: symbol S_27; in cytosol; initial 0; levels 0-1. Name: Cyclin E Gene Name: CCNE1 UNIPROT ID: P24864 Gene ID: 898
- AKT: symbol S_28; in cytosol; initial 0; levels 0-1. Name: protein kinase B Gene Name: AKT1 UNIPROT ID: P31749 Gene ID: 207
- RIP: symbol S_29; in cytosol; initial 0; levels 0-1. Name: receptor interacting protein Gene Name: RIPK1 UNIPROT ID: Q13546 Gene ID: 8737
- CDK4: symbol S_30; in cytosol; initial 0; levels 0-1. Name: Cyclin dependent kinase 4 Gene Name: CDK4 UNIPROT ID: P11802 Gene ID: 1019
- JNK: symbol S_31; in cytosol; initial 0; levels 0-1. Name: c-Jun N-terminal kinase Gene Name: MAPK8 UNIPROT ID: P45983 Gene ID: 5599
- MEK1: symbol S_32; in cytosol; initial 0; levels 0-1. Name: mitogen-activated protein kinase kinase 1 Gene Name: MAP2K1 UNIPROT ID: Q02750 Gene ID: 5604
- CIAP: symbol S_33; in cytosol; initial 0; levels 0-1. Name: inhibitor of apoptosis protein Gene Name: BIRC2 UNIPROT ID: Q13490 Gene ID: 329
- BAX: symbol S_34; in cytosol; initial 0; levels 0-1. Name: Bcl2-associated X protein Gene Name: BAX UNIPROT ID: Q07812 Gene ID: 581
- gp130: symbol S_36; in cytosol; initial 0; levels 0-1. Name: glycoprotein 130 Gene Name: IL6ST UNIPROT ID: P40189 Gene ID: 3572
- MEKK: symbol S_37; in cytosol; initial 0; levels 0-1. Name: MEK kinase Gene Name: MAP3K1 UNIPROT ID: Q13233 Gene ID: 4214
- STAT3: symbol S_38; in cytosol; initial 0; levels 0-1. Name: signal transducer and activator of transcription 3 Gene Name: STAT3 UNIPROT ID: P40763 Gene ID: 6774
- CDK6: symbol S_40; in cytosol; initial 0; levels 0-1. Name: Cyclin dependent kinase 6 Gene Name: CDK6 UNIPROT ID: Q00534 Gene ID: 1021
- CDK2: symbol S_41; in cytosol; initial 0; levels 0-1. Name: Cyclin dependent kinase 2 Gene Name: CDK2 UNIPROT ID: P24941 Gene ID: 1017
- XIAP: symbol S_42; in cytosol; initial 0; levels 0-1. Name: x-linked inhibitor of apoptosis Gene Name: XIAP UNIPROT ID: P98170 Gened ID: 331
- p27: symbol S_43; in cytosol; initial 0; levels 0-1. Name: cyclin-dependent kinase inhibitor 1B Gene Name: CDKN18 UNIPROT ID: P46527 Gene ID: 1027
- Smac: symbol S_44; in cytosol; initial 0; levels 0-1. Name: second mitochondriaderived activator of caspases Gene Name: DIABLO UNIPROT ID: Q9NR28 Gene ID: 56616
- MEKK2: symbol S_45; in cytosol; initial 0; levels 0-1. Name: MEK kinase 2 Gene Name: MAP3K2 UNIPROT ID: Q9Y2U5 Gene ID: 10746
- JAK1: symbol S_46; in cytosol; initial 0; levels 0-1. Name: Janus associated kinase 1 Gene Name: JAK1 UNIPROT ID: P23458 Gene ID: 3716
- Apo: symbol S_47; in cytosol; initial 0; levels 0-1. Name: Apoptosis Programmed cell death
- pNFKB: symbol S_48; in cytosol; initial 0; levels 0-1. Name: Phospho-nuclear factor kappa B
- MKK4: symbol S_49; in cytosol; initial 0; levels 0-1. Name: MAP kinase kinase 4 Gene Name: MAP2K4 UNIPROT ID: P45985 Gene ID: 6416
- pIKB: symbol S_50; in cytosol; initial 0; levels 0-1. Name: Phospho-inhibitor of NFκB Gene: NFKBIA UniProtID: P25963 Gene ID: 4792 pIκB is the phosphorylated form of the NFκB inhibitor, IκB.
- p53: symbol S_51; in cytosol; initial 0; levels 0-1. Name: p53 tumor suppressor Gene Name: TP53 UNIPROT ID: P04637 Gene ID: 7157
- Cas8: symbol S_52; in cytosol; initial 0; levels 0-1. Name: Caspase 8 Gene Name: CASP8 UNIPROT ID: Q14790 Gene ID: 841
- RAC: symbol S_53; in cytosol; initial 0; levels 0-1. Name: Ras related protein Gene Name: AKT1 UNIPROT ID: P31749 Gene ID: 207
- ERK: symbol S_54; in cytosol; initial 0; levels 0-1. Name: extracellular regulated MAP kinase Gene Name: MAPK3 UNIPROT ID: P27361 Gene ID: 5595
- DNAdam: symbol S_55; in cytosol; initial 0; levels 0-1. Name: DNA damage
- Fas: symbol S_56; in cytosol; initial 0; levels 0-1. Name: TNF receptor superfamily member 6 Gene Name: FAS UNIPROT ID: P25445 Gene ID: 355
- CYCD: symbol S_57; in cytosol; initial 0; levels 0-1. Name: Cyclin D Gene Name: CCND1 UNIPROT ID: P24385 Gene ID: 595
- RAS: symbol S_58; in cytosol; initial 0; levels 0-1. Name: small G-protein UNIPROT ID: P01112 Gene ID: 3265 Gene Name: RAS
- PTEN: symbol S_60; in cytosol; initial 0; levels 0-1. Name: phosphatase and tensin homolog Gene Name: PTEN UNIPROT ID: P60484 Gene ID: 5728
- Cytc: symbol S_61; in cytosol; initial 0; levels 0-1. Name: Cytochrome c Gene Name: CYCS UNIPROT ID: P99999 Gene ID: 54205
- TRAF3: symbol S_62; in cytosol; initial 0; levels 0-1. Name: TNF receptor-associated factor 3 Gene Name: TRAF3 UNIPROT ID: Q13114 Gene ID: 7187
- PIP3: symbol S_64; in cytosol; initial 0; levels 0-1. Name: Phosphatidylinositol (3,4,5)-triphosphate
- pSTAT3: symbol S_66; in cytosol; initial 0; levels 0-1. Name: phosphor-signal transducer and activator of transcription 3 Gene Name: STAT3 UNIPROT ID: P40763 Gene ID: 6774
- DNAPK: symbol S_67; in cytosol; initial 0; levels 0-1. Name: DNA-dependent protein kinase catalytic subunit Gene Name: PRKDC UNIPROT ID: P78527 Gene ID: 5591

Logical rules
- MAPK: level 1 if S_32 = 1; otherwise 0
   inputs: MEK1 (activates)
   MAPK is activated by MEK1.
- IL6: level 1 if S_48 = 1; otherwise 0
   inputs: pNFKB (activates)
   IL6 is activated by pNFKB.
- BCL2: level 1 if S_48 = 1 and not (S_12 = 1 or S_51 = 1) or S_66 = 1 and not (S_12 = 1 or S_51 = 1); otherwise 0
   inputs: pSTAT3 (activates), BAD (inhibits), pNFKB (activates), p53 (inhibits)
   pNFkB and pSTAT3 are positive regulators of BCL2. p53 and BAD are negative regulators of BCL2 that express dominance over pNFkB and pSTAT3.
- STRESS: level 1 if S_55 = 1 or not (S_55 = 1 or S_23 = 1); otherwise 0
   inputs: DNAdam (activates), Prot (inhibits)
   DNAdam activates STRESS. prot inhibits STRESS.
- Cas9: level 1 if S_61 = 1 and not (S_42 = 1 or S_28 = 1); otherwise 0
   inputs: AKT (inhibits), Cytc (activates), XIAP (inhibits)
   Cytc activates Cas9. AKT and XIAP are negative regulators of Cas9 that express dominance over Cytc.
- FLIP: level 1 if S_48 = 1; otherwise 0
   inputs: pNFKB (activates)
   FLIP is activated by pNFkB.
- GROWTH: level 1 if S_8 = 1; otherwise 0
   inputs: pRB (activates)
   GROWTH is activated by pRB.
- pRB: level 1 if S_41 = 1 and S_40 = 1 and S_30 = 1 or S_30 = 1 and S_40 = 1; otherwise 0
   inputs: CDK6 (activates), CDK2 (activates), CDK4 (activates)
   CDK2 activates pRB in conjunction with CDK4 and CDK6. CDK4 activates pRB in conjunction with CDK6.
- BID: level 1 if S_56 = 1 and not (S_3 = 1 or S_19 = 1) or S_52 = 1 and not (S_3 = 1 or S_19 = 1) or S_4 = 1 and not (S_3 = 1 or S_19 = 1); otherwise 0
   inputs: Bclxl (inhibits), Fas (activates), BCL2 (inhibits), Cas8 (activates), STRESS (activates)
   Cas8, Fas, and STRESS are positive regulators of BID. BCL2 and Bclxl are negative regulators of BID that express dominance over Cas8, Fas, and STRESS.
- MDM: level 1 if S_28 = 1 and not (S_16 = 1) or S_51 = 1 and not (S_16 = 1); otherwise 0
   inputs: AKT (activates), p53 (activates), ATM (inhibits)
   MDM is activated by AKT and p53. ATM inhibits MDM and is dominant over AKT and p53.
- cJun: level 1 if S_31 = 1; otherwise 0
   inputs: JNK (activates)
   cJun is activated by JNK.
- BAD: level 1 if not (S_28 = 1); otherwise 0
   inputs: AKT (inhibits)
   AKT is a negative regulator of BAD.
- MITO: level 1 if S_34 = 1; otherwise 0
   inputs: BAX (activates)
   Mitochondria is activated by Bax.
- p21: level 1 if S_51 = 1 and not (S_30 = 1 or S_24 = 1 or S_10 = 1 or S_28 = 1); otherwise 0
   inputs: MYC (inhibits), p53 (activates), AKT (inhibits), CDK4 (inhibits), MDM (inhibits)
   p21 is activated by p53 and inactivated by AKT, CDK4, MDM, and MYC. AKT, CDK4, MDM, and MYC all express dominance over p53.
- PI3K: level 1 if S_2 = 1 and S_36 = 1; otherwise 0
   inputs: IL6 (activates), gp130 (activates)
   IL6 activates PI3K in conjunction with gp130.
- ATM: level 1 if S_18 = 1 or S_55 = 1; otherwise 0
   inputs: Cas3 (activates), DNAdam (activates)
   Cas3 and DNAdam are positive regulators of ATM.
- JAK2: level 1 if S_2 = 1 and S_36 = 1 and not (S_65 = 1); otherwise 0
   inputs: SHP1 (inhibits), IL6 (activates), gp130 (activates)
   IL6 activates JAK2 in conjunction with gp130. SHP1 is a negative regulator of JAK2 that expresses dominance over IL6.
- Cas3: level 1 if S_5 = 1 and not (S_42 = 1) or S_52 = 1 and not (S_42 = 1); otherwise 0
   inputs: Cas9 (activates), Cas8 (activates), XIAP (inhibits)
   Cas8 and Cas9 are positive regulators of Cas3. XIAP is a negative regulator of Cas3 that expresses dominance over Cas8 and Cas9.
- Bclxl: level 1 if S_48 = 1 and not (S_51 = 1 or S_12 = 1 or S_34 = 1) or S_66 = 1 and not (S_51 = 1 or S_12 = 1 or S_34 = 1); otherwise 0
   inputs: BAD (inhibits), pSTAT3 (activates), pNFKB (activates), p53 (inhibits), BAX (inhibits)
   pNFkB and pSTAT3 are positive regulators of Bclxl. BAD, Bax, and p53 are negative regulators of Bclxl and are dominant over pNFkB and pSTAT3.
- IKK: level 1 if S_29 = 1 and S_21 = 1 or S_28 = 1; otherwise 0
   inputs: RIP (activates), NIK (activates), AKT (activates)
   RIP activates IKK in conjunction with NIK. AKT also activates IKK.
- NIK: level 1 if not (S_62 = 1); otherwise 0
   inputs: TRAF3 (inhibits)
   TRAF3 inactivates NIK.
- FasL: level 1 if S_11 = 1 or S_56 = 1; otherwise 0
   inputs: cJun (activates), Fas (activates)
   FasL is activated by cJun and Fas.
- Prot: level 1 if not (S_63 = 1); otherwise 0
   inputs: Bort (inhibits)
   Bort inactivates prot.
- MYC: level 1 if S_37 = 1 or S_66 = 1 or S_54 = 1; otherwise 0
   inputs: ERK (activates), pSTAT3 (activates), MEKK (activates)
   ERK, MEKK, and pSTAT3 are positive regulators of MYC.
- RAF: level 1 if S_58 = 1; otherwise 0
   inputs: RAS (activates)
   RAS is a postive regulator of RAF.
- Cl_PARP: level 1 if S_18 = 1; otherwise 0
   inputs: Cas3 (activates)
   C1_PARP is activated by Cas3.
- CYCE: level 1 if S_24 = 1; otherwise 0
   inputs: MYC (activates)
   CYCE is activated by MYC.
- AKT: level 1 if S_64 = 1; otherwise 0
   inputs: PIP3 (activates)
   AKT is activated by PIP3.
- RIP: level 1 if S_59 = 1 and S_39 = 1 or S_63 = 1; otherwise 0
   inputs: Bort (activates), TNFAR (activates), TNFA (activates)
   TNFa activates RIP in conjunction with TNFaR. Bort also activates RIP.
- CDK4: level 1 if S_57 = 1 and not (S_43 = 1 or S_14 = 1); otherwise 0
   inputs: CYCD (activates), p21 (inhibits), p27 (inhibits)
   CYCD activates CDK4. p21 and p27 are negative regulators for CDK4 that express dominance over CYCD.
- JNK: level 1 if S_49 = 1 and not (S_23 = 1); otherwise 0
   inputs: Prot (inhibits), MKK4 (activates)
   MKK4 is a positive regulator of JNK. Prot inactivates JNK and is dominant over MKK4.
- MEK1: level 1 if S_25 = 1; otherwise 0
   inputs: RAF (activates)
   MEK1 is activated by RAF.
- CIAP: level 1 if S_59 = 1; otherwise 0
   inputs: TNFAR (activates)
   TNFAR activates CIAP.
- BAX: level 1 if S_51 = 1 and not (S_19 = 1 or S_3 = 1) or S_9 = 1 and not (S_19 = 1 or S_3 = 1); otherwise 0
   inputs: Bclxl (inhibits), p53 (activates), BCL2 (inhibits), BID (activates)
   p53 and BID are positive regulators of Bax. Bclxl and BCL2 are negative regulators of Bax that express dominance over p53 and BID.
- gp130: level 1 if not (S_18 = 1); otherwise 0
   inputs: Cas3 (inhibits)
   Cas3 inactivates gp130.
- MEKK: level 1 if S_32 = 1; otherwise 0
   inputs: MEK1 (activates)
   MEK1 activates MEKK.
- STAT3: level 1 if not (S_18 = 1); otherwise 0
   inputs: Cas3 (inhibits)
   STAT3 is inactivated by Cas3.
- CDK6: level 1 if S_57 = 1; otherwise 0
   inputs: CYCD (activates)
   CYCD activates CDK6.
- CDK2: level 1 if S_27 = 1 and not (S_14 = 1); otherwise 0
   inputs: p21 (inhibits), CYCE (activates)
   CYCE activates CDK2. p53 is a negative regulator of CDK2 expressing dominance over CYCE.
- XIAP: level 1 if S_48 = 1 and not (S_44 = 1 or S_51 = 1) or S_66 = 1 and not (S_44 = 1 or S_51 = 1); otherwise 0
   inputs: Smac (inhibits), pSTAT3 (activates), pNFKB (activates), p53 (inhibits)
   pNFkB and pSTAT3 are positive regulators of XIAP. Smac and p53 are negative regulators of XIAP which are dominant over pNFkB and pSTAT3.
- p27: level 1 if S_51 = 1 and not (S_28 = 1 or S_30 = 1 or S_24 = 1); otherwise 0
   inputs: MYC (inhibits), AKT (inhibits), p53 (activates), CDK4 (inhibits)
   p53 activates p27. AKT, CDK4, and MYC express dominance over p53 and inhibit p27.
- Smac: level 1 if S_13 = 1; otherwise 0
   inputs: MITO (activates)
   Smac is activated by mitochondria.
- MEKK2: level 1 if S_53 = 1; otherwise 0
   inputs: RAC (activates)
   MEKK2 is activated by RAC.
- JAK1: level 1 if S_36 = 1 and S_2 = 1; otherwise 0
   inputs: SHP1 (inhibits), IL6 (activates), gp130 (activates)
   gp130 activates JAK1 in conjunction with IL6. SHP1 is a negative regulator of JAK1 that expresses dominance over IL6.
- Apo: level 1 if S_26 = 1; otherwise 0
   inputs: Cl_PARP (activates)
   Apoptosis is activated by C1_PARP.
- pNFKB: level 1 if S_23 = 1 and S_50 = 1 or S_35 = 1 or S_66 = 1 or S_50 = 1; otherwise 0
   inputs: pSTAT3 (activates), X (activates), pIKB (activates), Prot (activates)
   Prot activates pNFkB in conjunction with pIkB. pIkB, pSTAT3, and X also activates pNFkB.
- MKK4: level 1 if S_45 = 1; otherwise 0
   inputs: MEKK2 (activates)
   Mkk4 is activated by MEKK2.
- pIKB: level 1 if S_20 = 1; otherwise 0
   inputs: IKK (activates)
   pIkB is activated by IKK.
- p53: level 1 if S_67 = 1 and not (S_10 = 1 and S_23 = 1) or S_31 = 1 and not (S_10 = 1 and S_23 = 1); otherwise 0
   inputs: JNK (activates), MDM (inhibits), Prot (inhibits), DNAPK (activates)
   p53 is activated by DNAPK and JNK. In conjunction with prot, MDM expresses dominance over DNAPK and JNK as well as inhibits p53.
- Cas8: level 1 if S_56 = 1 and S_22 = 1 and not (S_6 = 1); otherwise 0
   inputs: FLIP (inhibits), Fas (activates), FasL (activates)
   Fas activates Cas8 in conjunction with FasL. FLIP is a negative regulator of Cas8 that expresses dominance over Fas.
- RAC: level 1 if S_4 = 1; otherwise 0
   inputs: STRESS (activates)
   RAC is activated by STRESS.
- ERK: level 1 if S_1 = 1; otherwise 0
   inputs: MAPK (activates)
   ERK is activated by MAPK.
- DNAdam: level 1 if S_4 = 1 or S_18 = 1; otherwise 0
   inputs: Cas3 (activates), STRESS (activates)
   Cas3 and STRESS activate DNAdam.
- Fas: level 1 if S_51 = 1 or S_22 = 1; otherwise 0
   inputs: p53 (activates), FasL (activates)
   FasL and p53 activate Fas.
- CYCD: level 1 if S_54 = 1 or S_24 = 1 or S_28 = 1; otherwise 0
   inputs: ERK (activates), MYC (activates), AKT (activates)
   CYCD is activated by AKT, ERK, and MYC.
- RAS: level 1 if S_65 = 1 or S_2 = 1 and S_36 = 1; otherwise 0
   inputs: SHP1 (activates), IL6 (activates), gp130 (activates)
   IL6 activates RAS in conjunction with gp130. SHP1 is a positive regulator of RAS.
- PTEN: level 1 if S_51 = 1; otherwise 0
   inputs: p53 (activates)
   PTEN is activated by p53.
- Cytc: level 1 if S_13 = 1; otherwise 0
   inputs: MITO (activates)
   Cytc is activated by MITO.
- TRAF3: level 1 if not (S_33 = 1); otherwise 0
   inputs: CIAP (inhibits)
   TRAF3 is inhibited by CIAP.
- PIP3: level 1 if S_64 = 1 and not (S_60 = 1); otherwise 0
   inputs: PIP3 (activates), PTEN (inhibits)
   PIP3 activates itself and is inactived by the dominant negative regulator PTEN.
- pSTAT3: level 1 if S_46 = 1 and S_38 = 1 and S_17 = 1 or S_17 = 1 and S_38 = 1 and S_46 = 1 and not (S_20 = 1) and not (S_31 = 1); otherwise 0
   inputs: IKK (inhibits), STAT3 (activates), JNK (inhibits), JAK2 (activates), JAK1 (activates)
   JAK2 activates pSTAT3 in conjunction with JAK1 and STAT3. JAK1 activates pSTAT3 in conjunction with JAK2 and STAT3. IKK and JNK are negative regulators of pSTAT3 which are dominant over JAK2.
- DNAPK: level 1 if S_16 = 1; otherwise 0
   inputs: ATM (activates)
   DNAPK is activvated by ATM.